# potassium voltage-gated channel Shal-related subfamily D member 1
KEGG ortholog K04891
Symbol: KCND1, KV4.1

[Functional classification]
- KEGG Orthology (KO) > Brite Hierarchies > Protein families: signaling and cellular processes > Ion channels
- Ion channels > Voltage-gated cation channels > Potassium channel, voltage-gated (Kv)

[Genes in model organisms]
- Homo sapiens (human): KCND1
- Mus musculus (house mouse): Kcnd1
- Rattus norvegicus (rat): Kcnd1
- Danio rerio (zebrafish): kcnd1

[Cross-references]
- GO: 0005250
- TC: 1.A.1.2

[References]
- Jerng HH et al. Inactivation gating of Kv4 potassium channels: molecular interactions involving the inner vestibule of the pore. J Gen Physiol 113:641-60 (1999) doi:10.1085/jgp.113.5.641
